Transcription factor: AIP (AHR interacting HSP90 co-chaperone)
Species: Homo sapiens
Database: CollecTRI
Content: signed transcription factor to target gene interactions collected from curated and text-mined resources

Activated targets (1):
- AHR (aryl hydrocarbon receptor): TRRUST; PMID 11469723

Repressed targets (5):
- GREB1 (growth regulating estrogen receptor binding 1): SIGNOR, TRRUST; PMID 21984905
- ESR1 (estrogen receptor 1): SIGNOR; PMID 21984905
- TFF1 (trefoil factor 1): SIGNOR, TRRUST; PMID 21984905
- NFKB2 (nuclear factor kappa B subunit 2): TRRUST; PMID 21984905
- RSF1 (remodeling and spacing factor 1): TRRUST; PMID 21984905
